Pathway: lipoteichoic acid biosynthesis
Organism: Staphylococcus aureus (strain JH9)

Class: Cell wall biogenesis

Member: D-alanine--D-alanyl carrier protein ligase, gene dltA (SaurJH9_0932), UniProt A5IRB0, EC 6.2.1.54
  holo-[D-alanyl-carrier protein] + D-alanine + ATP = D-alanyl-[D-alanyl-carrier protein] + AMP + diphosphate [RHEA:55132]
  Location: Cytoplasm
  Evidence for the pathway: by sequence model
Member: D-alanyl carrier protein, gene dltC (SaurJH9_0934), UniProt A5IRB2
  Location: Cytoplasm
  Function: Carrier protein involved in the D-alanylation of lipoteichoic acid (LTA). The loading of thioester-linked D-alanine onto DltC is catalyzed by D-alanine--D-alanyl carrier protein ligase DltA. The DltC-carried D-alanyl group is further transferred to cell membrane phosphatidylglycerol (PG) by forming an ester bond, probably catalyzed by DltD. D-alanylation of LTA plays an important role in modulating the properties of the cell wall in Gram-positive bacteria, influencing the net charge of the cell wall.
  Evidence for the pathway: by sequence model
